Curated chemical-gene interactions, Comparative Toxicogenomics Database
Organism: Sus scrofa

Effects on cell and tissue processes:
- the compound results in decreased pyruvate dehydrogenase activity, in Heart (PMID 10561079)

Compound: Captan (MeSH D002215)
